Methionine Metabolism in Escherichia coli ETEC H10407
Subsystem of iETEC_1333, a genome-scale metabolic model of Escherichia coli ETEC H10407. It holds 14 reactions and 13 genes.

- S-Adenosyl-L-homocysteine + H2O → Adenine + S-Ribosyl-L-homocysteine in the cytosol. S-adenosylhomocysteine nucleosidase (EC 3.2.2.9), encoded by ETEC_0155.
- S-Ribosyl-L-homocysteine → 4,5-dihydroxy-2,3-pentanedione + L-Homocysteine in the cytosol. S-ribosylhomocysteine cleavage enzyme (EC 4.4.1.21), encoded by ETEC_2883.
- 4,5-dihydroxy-2,3-pentanedione → (2R,4S)-2-methyl-2,4-dihydroxydihydrofuran-3-one in the cytosol. 4,5-dihydroxy-2,3-pentanedione cyclization (spontaneous), spontaneous (no gene).
- H2O + (2R,4S)-2-methyl-2,4-dihydroxydihydrofuran-3-one → (2R,4S)-2-methyl-2,3,3,4-tetrahydroxytetrahydrofuran in the cytosol. (2R,4S)-2-methyl-2,3,3,4-tetrahydroxytetrahydrofuran synthesis (spontaneous), spontaneous (no gene).
- 4,5-dihydroxy-2,3-pentanedione → H2O + 4-hydroxy-5-methyl-3(2H)-furanone in the cytosol. 4,5-dihydroxy-2,3-pentanedione cyclization (spontaneous), spontaneous (no gene).
- 5-Methyltetrahydrofolate + L-Homocysteine → H+ + L-Methionine + 5,6,7,8-Tetrahydrofolate in the cytosol. Methionine synthase (EC 2.1.1.13), encoded by ETEC_4274 or ETEC_4106.
- ATP + H2O + L-Methionine → S-Adenosyl-L-methionine + Phosphate + Diphosphate in the cytosol. Methionine adenosyltransferase (EC 2.5.1.6), encoded by ETEC_3132.
- Hydrogen peroxide + L-Methionine → H2O + L-Methionine Sulfoxide in the cytosol. Methionine oxidation (spontaneous), spontaneous (no gene).
- L-Methionine Sulfoxide + Reduced thioredoxin → H2O + L-Methionine + Oxidized thioredoxin in the cytosol. L-methionine-S-oxide reductase (EC 1.8.4.14, 1.8.4.13), encoded by (ETEC_4571 and ETEC_2795) or (ETEC_4571 and ETEC_4063).
- Hydrogen peroxide + L-Methionine → H2O + L-methionine-R-sulfoxide in the cytosol. Methionine oxidation 2 (spontaneous), spontaneous (no gene).
- L-methionine-R-sulfoxide + Reduced thioredoxin → H2O + L-Methionine + Oxidized thioredoxin in the cytosol. L-methionine-R-sulfoxide reductase (EC 1.8.4.14), encoded by (ETEC_1810 and ETEC_2795) or (ETEC_1810 and ETEC_4063).
- L-Homoserine + Succinyl-CoA → Coenzyme A + O-Succinyl-L-homoserine in the cytosol. Homoserine O-succinyltransferase (EC 2.3.1.46), encoded by ETEC_4268.
- L-Cysteine + O-Succinyl-L-homoserine → L-Cystathionine + H+ + Succinate in the cytosol. O-succinylhomoserine lyase (L-cysteine) (EC 2.5.1.48), encoded by ETEC_4208.
- L-Cystathionine + H2O → L-Homocysteine + Ammonium + Pyruvate in the cytosol. Cystathionine b-lyase (EC 4.4.1.8), encoded by ETEC_1656 or ETEC_3280.

Genes: ETEC_0155, ETEC_1656, ETEC_3280, ETEC_4268, ETEC_3132, ETEC_4274, ETEC_4106, ETEC_4571, ETEC_2795, ETEC_4063, ETEC_1810, ETEC_2883, ETEC_4208